# N-citrylornithine decarboxylase
KEGG ortholog K28703
Symbol: fslC, figC
EC: 4.1.1.-

Pathways:
* Biosynthesis of various siderophores (map00975)
* Metabolic pathways (map01100)
* Biosynthesis of secondary metabolites (map01110)

Modules:
* Rhizoferrin biosynthesis, ornithine + citrate => rhizoferrin (M01057)
